Caption: A model for the specific desensitization of GCB by S1P. The five putative receptors for S1P include three (S1P1, S1P2, S1P3) that are expressed in fibroblasts. The desensitization of GCB by S1P is insensitive to pertussis toxin, apparently eliminating Giα as a component of the desensitization pathway. Given that S1P1 has been suggested to signal through Gi, this receptor would then be eliminated as an element within the GCB desensitization pathway. This suggests that either the S1P2 or S1P3 receptor, or both, mediate S1P-specific desensitization of GCB. Abbreviations: AC, adenylyl cyclase; DAG, diacylglycerol; IP3, inositol trisphosphate; PI3K, phosphatidylinositol 3-kinase; MAPK, mitogen-activated protein kinase; PKC, protein kinase C; PLC, phospholipase C; SRF, serum response factor.
Paper: Membrane guanylyl cyclase receptors: an update. David L. Garbers, et al. Trends Endocrinol Metab. ;17(6):251-258. PMC2647281, F3
Pathway figure: Specific desensitization of GCB by S1P
